Pathway: GMP biosynthesis
Organism: Salmonella typhi

Class: Purine metabolism

Sub-pathway: GMP from XMP (L-Gln route)
Step 1 of 1: GMP synthase [glutamine-hydrolyzing], gene guaA (STY2751), UniProt Q8Z4Q3, EC 6.3.5.2
  XMP + L-glutamine + ATP + H2O = GMP + L-glutamate + AMP + diphosphate + 2 H(+) [RHEA:11680]
  Function: Catalyzes the synthesis of GMP from XMP.
  Evidence for the pathway: by sequence model
